Curated chemical-gene interactions, Comparative Toxicogenomics Database
Organism: Homo sapiens

The compound results in increased secretion of protein modified form:
- APP (PMID 22906069)

The compound binds to protein:
- NAT1 (PMID 22835378)

Interactions in context:
- the compound inhibits the reaction [Hydrogen Peroxide results in decreased secretion of APP protein modified form] (PMID 22906069)
- 3-Hydroxybutyric Acid inhibits the reaction [ERCC6 gene mutant form results in decreased abundance of the compound] (PMID 25440059)
- ERCC6 gene mutant form results in decreased abundance of the compound (PMID 25440059)
- N-(oxo-5,6-dihydrophenanthridin-2-yl)-N,N-dimethylacetamide hydrochloride inhibits the reaction [ERCC6 gene mutant form results in decreased abundance of the compound] (PMID 25440059)
- the compound inhibits the reaction [Cyanamide results in decreased activity of NAT1 protein] (PMID 22835378)
- the compound inhibits the reaction [Iodoacetamide results in decreased activity of NAT1 protein] (PMID 22835378)
- [NQO1 protein co-treated with NADP co-treated with the compound co-treated with NAT1 protein] results in increased activity of and results in increased reduction of 3-nitrobenzanthrone (PMID 20545351)
- [NAT2 protein co-treated with the compound] promotes the reaction [[NQO1 protein co-treated with NADP] results in increased activity of and results in increased reduction of 3-nitrobenzanthrone] (PMID 20545351)
- [NAT2 protein co-treated with the compound] promotes the reaction [[SULT1A2 protein co-treated with Phosphoadenosine Phosphosulfate] results in increased activity of and results in increased reduction of 3-nitrobenzanthrone] (PMID 20545351)

Effects on cell and tissue processes:
- [[[chromium hexavalent ion results in increased canonical glycolysis] which results in increased acetyl-CoA metabolic process] which results in increased abundance of the compound] which results in increased histone H3 acetylation, in Bronchi, Epithelial Cells, Cell Line (PMID 32525551)
- CPT1A protein inhibits the reaction [[cryptotanshinone affects acetyl-CoA metabolic process] which results in decreased abundance of the compound], in Hepatic Stellate Cells, Cell Line (PMID 38936533)
- [cryptotanshinone affects acetyl-CoA metabolic process] which results in decreased abundance of the compound, in Hepatic Stellate Cells, Cell Line (PMID 38936533)
- [shuanghuang shengbai affects acetyl-CoA metabolic process] which affects the abundance of the compound, in Lung, Cell Line, Tumor (PMID 36933457)
- [shuanghuang shengbai affects acetyl-CoA metabolic process] which affects the abundance of the compound, in Lung, Cell Line, Tumor, Serum (PMID 36933457)
- [stattic affects acetyl-CoA metabolic process] which results in decreased abundance of the compound, in Hepatic Stellate Cells, Cell Line (PMID 38936533)
- the compound inhibits the reaction [Rotenone results in increased cell death], in Neurons, Cell Line, Tumor (PMID 22906069)
- Adenosine Triphosphate inhibits the reaction [the compound results in increased cell death], in Neurons, Cell Line, Tumor (PMID 22906069)
- Guanosine Triphosphate inhibits the reaction [the compound results in increased cell death], in Neurons, Cell Line, Tumor (PMID 22906069)
- Phosphoenolpyruvate inhibits the reaction [the compound results in increased cell death], in Neurons, Cell Line, Tumor (PMID 22906069)
- [Acetaminophen affects glucose metabolic process] which results in decreased abundance of the compound, in Hep G2 Cells (PMID 30552463)

Compound: Acetyl Coenzyme A (MeSH D000105)
